yjcH to yjcF operon
Bacillus subtilis 168, SubtiWiki

Genes in order:
1. yjcH (BSU_11860): unknown
2. yjcG (BSU_11850): 2´-CPDase
3. yjcF (BSU_11840): unknown
